# Sedoheptulose
KEGG compound C02076
Also called: D-altro-Heptulose; D-Sedoheptulose; Volemulose

Properties
Formula: C7H14O7
Exact mass: 210.0740
Mol weight: 210.18

Reactions
ATP + Sedoheptulose <=> ADP + Sedoheptulose 7-phosphate (R01844, EC 2.7.1.14)
ATP + Sedoheptulose <=> ADP + Sedoheptulose 1-phosphate (R03819, EC 2.7.1.3)

Pathways
Pentose phosphate pathway (map00030)
Metabolic pathways (map01100)

Classification
Compounds with biological roles > Carbohydrates > Monosaccharides > Ketoses

Cross-references
CAS: 3019-74-7
PubChem: 5162
ChEBI: 167607 16802 27520
J-GLOBAL: J14.590D
